Glucosinolate biosynthesis (pae00966)

Organism: Pseudomonas aeruginosa PAO1
Source: PAMDB

Proteins
Branched-chain-amino-acid aminotransferase (ilvE, PA5013)

Metabolites
Ketoleucine; L-Glutamate; L-Leucine; alpha-Ketoglutarate